A KEGG ortholog group

## Pathways
* Calcium signaling pathway (map04020)
* Neuroactive ligand-receptor interaction (map04080)

## Functional classification
* KEGG Orthology (KO) > Brite Hierarchies > Protein families: signaling and cellular processes > G protein-coupled receptors
* G protein-coupled receptors > Rhodopsin family > Lipid > Leukotriene

The ortholog described above: leukotriene B4 receptor 2
KEGG ortholog K04297
Symbol: LTB4R2

## Genes in model organisms
* Homo sapiens (human): LTB4R2
* Mus musculus (house mouse): Ltb4r2
* Rattus norvegicus (rat): Ltb4r2
* Danio rerio (zebrafish): ltb4r2a, ltb4r2b

## Cross-references
* GO: 0001632

## References
* Tryselius Y et al. Cloning and characterization of cDNA encoding a novel human leukotriene B(4) receptor. Biochem Biophys Res Commun 274:377-82 (2000) PMID:10913346
